Reaction: H(+) + pyruvate + (Z)-2-phenyl-1-thioacetohydroximate + NH4(+) = S-(Phenylacetothiohydroximoyl)-L-cysteine + H2O
Mass and charge balanced.
Compounds:
- H(+) (MNXM1; mnx:PROTON), H, charge 1, SMILES [H+]
- pyruvate (MNXM23; chebi:15361), C3H3O3, charge -1, SMILES CC(=O)C(=O)[O-]
- (Z)-2-phenyl-1-thioacetohydroximate (MNXM2856; chebi:58176), C8H8NOS, charge -1, SMILES O/N=C(\[S-])CC1=CC=CC=C1
- NH4(+) (MNXM729302; chebi:28938), H4N, charge 1, SMILES [H][N+]([H])([H])[H]
- S-(Phenylacetothiohydroximoyl)-L-cysteine (MNXM5924; chebi:80979), C11H14N2O3S, charge 0, SMILES N[C@@H](CS/C(CC1=CC=CC=C1)=N\O)C(=O)O
- H2O (WATER; mnx:WATER), H2O, charge 0, SMILES [H]O[H]

The same reaction in each source database:
- KEGG: S-(Phenylacetothiohydroximoyl)-L-cysteine + H2O <=> Phenylacetothiohydroximate + Pyruvate + Ammonia
- MetaCyc: (Z)-1-(L-cystein-S-yl)-N-hydroxy-2-phenylethan-1-imine + H2O => (Z)-2-phenyl-1-thioacetohydroximate + pyruvate + ammonium + H+
- ModelSEED: H2O + S-(Phenylacetothiohydroximoyl)-L-cysteine = NH3 + Pyruvate + H+ + Phenylthioacetohydroximate
- ModelSEED: H2O + S-(Phenylacetothiohydroximoyl)-L-cysteine = Pyruvate + H+ + Phenylthioacetohydroximate + NH4+

Names: S-(phenylacetothiohydroximoyl)-L-cysteine phenylacetothiohydroximate-lyase (deaminating; pyruvate-forming); R08654; S-(phenylacetothiohydroximoyl)-L-cysteine phenylacetothiohydroximate-lyase (deaminating; S-(phenylacetothiohydroximoyl)-L-cysteinephenylacetothiohydroximate-lyase (deaminating; pyruvate-forming); cysteine-S-conjugate beta-lyase
EC numbers: 4.4.1.-; 4.4.1.13 (cysteine-S-conjugate beta-lyase)
Source identifiers: KEGG R08654, MetaCyc RXN-8054, ModelSEED rxn14068, ModelSEED rxn48091
MetaNetX MNXR139628
